7-epizingiberene synthase [(2Z,6Z)-farnesyl diphosphate cyclizing]
EC 4.2.3.142
Class: Lyases > Carbon-oxygen lyases > Acting on phosphates
Systematic name: (2Z,6Z)-farnesyl-diphosphate lyase (cyclizing; 7-epizingiberene-forming)
Also called: ShZIS (gene name)

Reaction
(2Z,6Z)-farnesyl diphosphate = 7-epizingiberene + diphosphate

Reactions in KEGG
2-cis,6-cis-Farnesyl diphosphate <=> 7-Epizingiberene + Diphosphate (R10284)

Substrates
(2Z,6Z)-farnesyl diphosphate

Products
7-epizingiberene; diphosphate

Comment
Isolated from the plant Solanum habrochaites. 7-Epizingiberene is a whitefly repellant.

History
EC 4.2.3.142 created 2013

References
Bleeker PM et al. Improved herbivore resistance in cultivated tomato with the sesquiterpene biosynthetic pathway from a wild relative. Proc Natl Acad Sci U S A 109:20124-9 (2012) PMID:23169639
